SNARE complex (RINT1, ZW10, p31)

Organism: Homo sapiens

Subunits:
26S proteasome non-ATPase regulatory subunit 8 (PSMD8, UniProt P48556). Acts as a regulatory subunit of the 26S proteasome which is involved in the ATP-dependent degradation of ubiquitinated proteins. Necessary for activation of the CDC28 kinase.
RAD50-interacting protein 1 (RINT1, UniProt Q6NUQ1). Involved in regulation of membrane traffic between the Golgi and the endoplasmic reticulum. May play a role in cell cycle checkpoint control. Essential for telomere length control.
Centromere/kinetochore protein zw10 homolog (ZW10, UniProt O43264). Essential component of the mitotic checkpoint, which prevents cells from prematurely exiting mitosis. Required for the assembly of the dynein-dynactin and MAD1-MAD2 complexes onto kinetochores. Involved in regulation of membrane traffic between the Golgi and the endoplasmic reticulum.